Type: complex
Organism: Homo sapiens

Curated causal relations that act on it:
1. 26S Proteasome (complex: PSMD11, PSMD12, PSMD14, PSMA7, PSMD3, PSMC3, PSMB1, PSMA1, PSMA2, PSMA3, PSMA4, PSMA5, PSMB4, PSMB6, PSMB5, PSMC2, PSMC4, PSMD8, PSMB3, PSMB2, PSMD7, PSMD4, SEM1, PSMA6, PSMC1, PSMC5, PSMC6, PSMD2, PSMD6, ADRM1, PSMB7, PSMD1, PSMD13) down-regulates the quantity of [this complex] by cleavage.
  Evidence (PMID 15571818; Homo sapiens): The proteasome system is the central proteolytic system of the eukaryotic cell [1] and plays an important role in the generation of MHC-class I peptides. The enzyme complex responsible for the selectivity of intracellular protein degradation is the 26S proteasome that degrades poly-ubiquitinated substrates.
2. Ubiquitin (protein family: UBB, UBC, RPS27A, UBA52) is a component of [this complex].
  Evidence (PMID 25688236; Homo sapiens): MHC class I antigen presentation pathway. Proteins with ubiquitin tags (red spheres) are degraded by proteasomes and the resulting peptides are transported into the endoplasmic reticulum (ER) by TAP Many viruses have mechanisms of interfering with MHC class I processing, including direct interaction of viral proteins with immunoproteasome subunits.
3. Viral protein (protein family: BPLF1, BLLF1, BZLF2, BZLF1, BRLF1, EBNA1, gL, BGLF5, gH, LF2, S, BGLF4, S, N, 3b, 6, 8a, 8b) is a component of [this complex].
  Evidence (PMID 25688236; Homo sapiens): MHC class I antigen presentation pathway. Proteins with ubiquitin tags (red spheres) are degraded by proteasomes and the resulting peptides are transported into the endoplasmic reticulum (ER) by TAP Many viruses have mechanisms of interfering with MHC class I processing, including direct interaction of viral proteins with immunoproteasome subunits.

Regulated entity: Ubiquitinated-Viral_Protein
Identifier: SIGNOR-C427
Members: Viral protein, Ubiquitin